Candidate Homo sapiens genes, from OCR of the figure and alias matching: LPA, LIPA, LIPB, LIPM, LIPI

Caption: The mechanistically diverse PF03099 lipoyl metabolism enzymes. (A) The lipoate ligase reaction catalyzed by B. subtilis LplJ and the LplA proteins of E. coli and S. coelicolor. (B) The octanoyltransferase reaction catalyzed by E. coli LipB and B. subtilis LipM. (C) The amidotransferase reaction catalyzed by the LipL proteins of B. subtilis and L. monocytogenes.
Paper: Assembly of Lipoic Acid on Its Cognate Enzymes: an Extraordinary and Essential Biosynthetic Pathway. John E. Cronan. Microbiol Mol Biol Rev. 2016 Jun;80(2):429-450. PMC4867368, F7
Pathway figure: The mechanistically diverse PF03099 lipoyl metabolism enzymes
